Ortholog: follistatin
KEGG ortholog K04661
Symbol: FST

[Pathways]
- TGF-beta signaling pathway (map04350)

[Functional classification]
- KEGG Orthology (KO) > Brite Hierarchies > Protein families: metabolism > Peptidases and inhibitors
- Peptidases and inhibitors > Peptidase inhibitors > Family I1: Kazal family

[Genes in model organisms]
- Homo sapiens (human): FST
- Mus musculus (house mouse): Fst
- Rattus norvegicus (rat): Fst
- Danio rerio (zebrafish): fsta, fstb

[References]
- Shimasaki S et al. Primary structure of the human follistatin precursor and its genomic organization. Proc Natl Acad Sci U S A 85:4218-22 (1988) PMID:3380788
